Calvin cycle in Nitrobacter vulgaris

Class: Carbohydrate biosynthesis

Member: Phosphoribulokinase, gene cbbP, UniProt P37100, EC 2.7.1.19
  D-ribulose 5-phosphate + ATP = D-ribulose 1,5-bisphosphate + ADP + H(+) [RHEA:19365]
